# Mephenytoin Drug Metabolism Action Pathway (PW144650)

Organism: Homo sapiens
Category: Drug Action

## Compounds and other labels in the diagram
Mephenytoin